Organism: Homo sapiens

Regulation collected from pathway and interaction resources:
BLM (RecQ-like DNA helicase BLM) acts on [this gene product] [ACSN, HPRD, IntAct, Lit-BM-17, SPIKE; PMID 16697054, 18931676, 19622404, 19686080, 19772495, 19847258, 22266823, 22657828, 22973052, 23253856, 24089143, 24095737, 11919194, 17145710]
ATM (Serine-protein kinase ATM) acts on [this gene product] [BEL-Large-Corpus, HINT, HPRD, InnateDB, NetworKIN, PhosphoPoint, PhosphoSite, SIGNOR, SPIKE, Sparser, iPTMnet, phosphoELM; PMID 10608806, 10839545, 11252893, 17570479, 26695548, 15212693, 30400178, 12629512, 17525332]
RPA1 (Replication protein A 70 kDa DNA-binding subunit) activates [this gene product] [BioGRID, HINT, HPRD, IntAct, Lit-BM-17, MPPI, SPIKE, Wang; PMID 14499497, 10373438, 15735006, 15965237, 24126761, 24332808, 26474068, 14734561, 17145710]
PRKDC (DNA-dependent protein kinase catalytic subunit) activates [this gene product] [HPRD, NetworKIN, PhosphoPoint, PhosphoSite, REACH, RLIMS-P, SIGNOR, SPIKE, iPTMnet, phosphoELM; PMID 11889123, 17570479, 20516064, 24429382, 29043077, 33718381, 18157161]
TP53 (Cellular tumor antigen p53) inhibits [this gene product] [BioGRID, HINT, HPRD, IntAct, Lit-BM-17, SPIKE, Wang; PMID 11427532, 12080066, 15735006, 11399766, 16713569]
TERF2 (Telomeric repeat-binding factor 2) activates [this gene product] [HPRD, IntAct, Lit-BM-17, SPIKE; PMID 12181313, 18212065, 15665826, 17145710]
CDK2 (Cyclin-dependent kinase 2) acts on [this gene product] [PhosphoSite, REACH; PMID 27634057, 31141682, 34612580]
SIRT1 (NAD-dependent protein deacetylase sirtuin-1) inhibits [this gene product] [HINT, IntAct, SPIKE; PMID 18203716, 19343720, 20428248]
ABL1 (Tyrosine-protein kinase ABL1) inhibits (majority of sources) or activates [this gene product] [SIGNOR, SPIKE; PMID 12944467, 20841568]
ATR (Serine/threonine-protein kinase ATR) inhibits [this gene product] [PhosphoSite, REACH, RLIMS-P, SIGNOR, Sparser, iPTMnet; PMID 21389352, 26695548]
DHX9 (ATP-dependent RNA helicase A) activates [this gene product] [BioGRID, SPIKE; PMID 17498979, 20385589]
XRCC5+XRCC6 complex activates [this gene product] [SPIKE; PMID 12177300, 12919958]
CREBBP (Histone lysine acetyltransferase CREBBP) activates [this gene product] [SPIKE; PMID 20428248]
EP300 (Histone acetyltransferase p300) activates [this gene product] [SPIKE; PMID 20428248]
TP53 (Cellular tumor antigen p53) represses transcription of [this gene product] [ExTRI, PAZAR, RegNetwork, TRED, TRRUST, DoRothEA confidence A; PMID 11427532, 9774636]
FOXP3 (Forkhead box protein P3) regulates transcription of [this gene product] [HTRIdb; PMID 20554955]
MYC (Myc proto-oncogene protein) induces transcription of [this gene product] [DoRothEA-A, GEREDB, ORegAnno, RegNetwork, TRED, TRRUST, DoRothEA confidence A; PMID 12842909]
RB1 (Retinoblastoma-associated protein) induces transcription of [this gene product] [TRRUST; PMID 11896071]
SIRT1 (NAD-dependent protein deacetylase sirtuin-1) represses transcription of [this gene product] [TRRUST; PMID 17996922]
SP1 (Transcription factor Sp1) induces transcription of [this gene product] [TRRUST, DoRothEA confidence D; PMID 11896071]
Small molecules without a cited paper, each acts on [this gene product]: 31703, 4212, 42890, 5460769 [CancerDrugsDB]
Phosphorylation at Ser319 by PRKDC [PhosphoSite, RLIMS-P; PMID 24429382]
Phosphorylation at Ser426 by CDK2 [PhosphoSite, REACH; PMID 34612580]
Phosphorylation at Ser440 by PRKDC [HPRD, PhosphoSite, REACH, SIGNOR, phosphoELM; PMID 24429382, 29043077, 33718381]
Phosphorylation at Ser467 by PRKDC [PhosphoSite, REACH, RLIMS-P, SIGNOR; PMID 24429382, 29043077, 33718381]
Phosphorylation at Ser1133 by CDK2 [PhosphoSite]
Phosphorylation at Ser1141 by ATM [BEL-Large-Corpus, HPRD, KEA, PhosphoSite, SIGNOR, Sparser, phosphoELM; PMID 10839545, 11252893, 17570479, 10608806, 15212693, 30400178]; ATR [PhosphoSite, REACH, RLIMS-P, SIGNOR, Sparser; PMID 26695548]
Phosphorylation at Ser1292 by ATM [HPRD, KEA, SIGNOR, Sparser, phosphoELM; PMID 10608806, 17570479, 30400178]
Binding partners, no direction known: CDKN2A [HPRD, SPIKE; PMID 15355988]; CDKN2A [HPRD, SPIKE; PMID 15355988]; H2AX [HPRD, IntAct, SPIKE; PMID 15733840, 20802463]; PARP1 [HINT, HPRD, IntAct, SPIKE; PMID 14596914, 14734561, 17145710]; PCNA [BioGRID, HINT, HPRD, Lit-BM-17, SPIKE; PMID 10871373, 12633936, 12750383, 20600238, 10893179, 16713569]; POLD2 [HPRD, SPIKE; PMID 11027336, 19969545]; POLR1C [HPRD, SPIKE; PMID 11971179]; RAD51 [HINT, Lit-BM-17; PMID 17118963, 18562274]; UBE2I [SPIKE; PMID 10806190]; VCP [BioGRID, HPRD, SPIKE; PMID 15037256, 17145710]; WRNIP1 [HPRD, Lit-BM-17, SPIKE; PMID 11301316]; XRCC5 [BioGRID, HINT, HPRD, SPIKE; PMID 11328876, 10783163, 10880505, 12177300, 14734561, 26496610, 17145710]; XRCC6 [HINT, HPRD, IntAct, SPIKE; PMID 10783163, 11328876, 12177300, 14734561, 26496610, 33961781, 16713569]

Intercellular roles and location: intracellular

Target: WRN
Identifier: Q14191
Protein name: Bifunctional 3'-5' exonuclease/ATP-dependent helicase WRN